OAS3: pathway-derived functional interactions
Reactome functional interaction network. Organism: Homo sapiens.

- OAS3 is acted on by [expression control] STAT1, STAT2.